Reaction: Chromopyrrolate + 2 Oxygen + 2 NADH + 3 H+ <=> K-252c + 2 CO2 + 3 H2O + 2 NAD+
KEGG reaction R11121

Equation
Chromopyrrolate + 2 Oxygen + 2 NADH + 3 H+ <=> K-252c + 2 CO2 + 3 H2O + 2 NAD+

Compounds
* H2O (C00001, H2O)
* NAD+ (C00003, C21H28N7O14P2)
* NADH (C00004, C21H29N7O14P2)
* Oxygen (C00007, O2)
* CO2 (C00011, CO2)
* H+ (C00080, H)
* Chromopyrrolate (C21125, C22H15N3O4)
* K-252c (C21126, C20H13N3O)

Substrate-product pairs
* NAD+ / NADH (RC00001)
* Chromopyrrolate / K-252c (RC03361)

Pathways
* Staurosporine biosynthesis (map00404)
* Metabolic pathways (map01100)
* Biosynthesis of secondary metabolites (map01110)

Modules
* Staurosporine biosynthesis, tryptophan => staurosporine (M00805)

Enzymes
* (EC 1.13.12.-)

Orthologs
* flavin-dependent monooxygenase StaC (staC, K20077)
* cytochrome P450 StaP (staP, K20078)
